# lysine methyltransferase 5C
Class: enzyme
Family: Histone methyltransferases (HMTs)
Genes: human KMT5C; mouse Kmt5c; rat Kmt5c

Ligands:
1. A-196 (inhibitor, inhibition; pIC50 6.8; human)